E3 ubiquitin ligase: MKRN2 (makorin ring finger protein 2)
Species: Homo sapiens
Database: UbiBrowser, known E3 ligase substrates
Description: E3 family: SINGLE_OTHER

Substrates (2):
- IGF2BP3 (insulin like growth factor 2 mRNA binding protein 3): Ubiquitination of IGF2BP3 by E3 ligase MKRN2 regulates the proliferation and migration of human neuroblastoma SHSY5Y cells; PMID 32560817
- TP53 (tumor protein p53): The ubiquitination of P53 by MKRN2 was detected by in vitro ubiquitination assays; PMID 32194692
